Pathway figure: tNIR therapy restores glutamatergic synapse and retrograde endocannabinoid signaling disrupted by chronic SD
Paper: Transcranial near-infrared therapy restores synaptic resilience by reshaping signaling landscapes in sleep-deprived tauopathy. Yue Dong, et al. Neurotherapeutics. 2026 Jan;23(1). PMC12976500, F4
Possible Homo sapiens genes, matched automatically to the figure's text: CNR1, SLC17A7, ADCY1, NDUFA13, GRIA3, GRIA2, SHANK2, GRIA4, ADCY9, SHANK1, NTRK2, FEA, SLC32A1, CAMK2A, FAAH, KCNJ3, GABRA1
Possible Mus musculus genes, matched automatically to the figure's text: Cnr1, Slc17a7, Adcy1, Ndufa13, Gria3, Gria2, Shank2, Gria4, Adcy9, Shank1, Ntrk2, Slc32a1, Camk2a, Faah, Kcnj3, Gabra1

Caption: tNIR therapy restores glutamatergic synapse and retrograde endocannabinoid signaling disrupted by chronic SD. (A) KEGG pathway map of the glutamatergic synapse (mmu04724) showing proteins upregulated in the tNIR group compared to SD in red (p ​< ​0.05) or pink (p ​≈ ​0.05). Purple highlights indicate concurrent upregulation in calcium signaling. (B) Z-score plot comparing key proteins and metabolites across SD, tNIR-treated, and control groups. tNIR reverses SD-induced deficits in glutamatergic and calcium signaling components, including Gria2/3, Shank proteins, cAMP, and l-glutamine. (C) KEGG map of retrograde endocannabinoid signaling (mmu04723). Red/pink denotes tNIR-upregulated proteins; green/light blue indicates downregulation post-tNIR. Adjacent box plots show group-wise expression of key regulators, highlighting tNIR-mediated normalization of cannabinoid, GABAergic, and cAMP signaling components
